Calmegin (gene CLGN, UniProt Q3SYT6, BMDBP02813)

Organism: Bos taurus
Type: enzyme
General function: Involved in calcium ion binding
Specific function: Functions during spermatogenesis as a chaperone for a range of client proteins that are important for sperm adhesion onto the egg zona pellucida and for subsequent penetration of the zona pellucida. Required for normal sperm migration from the uterus into the oviduct. Required for normal male fertility. Binds calcium ions (By similarity).

Associated metabolites
Calcium